MNXR117041: 23S rRNA (uracil(1939)-C(5))-methyltransferase

Reaction: S-adenosyl-L-homocysteine (MNXM1102167) + H(+) (MNXM1) + a 5-methyluracil54 in tRNA (MNXM728423) = S-adenosyl-L-methionine (MNXM1363767) + a uracil1939 in 23S rRNA (MNXM14413)
Mass and charge balanced.
Compounds:
- S-adenosyl-L-homocysteine (MNXM1102167; chebi:57856), C14H20N6O5S, charge 0, SMILES NC1=NC=NC2=C1N=CN2[C@@H]1O[C@H](CSCC[C@H]([NH3+])C(=O)[O-])[C@@H](O)[C@H]1O
- H(+) (MNXM1; mnx:PROTON), H, charge 1, SMILES [H+]
- a 5-methyluracil54 in tRNA (MNXM728423; metacycM:tRNA-containing-5Me-uridine54), C10H12N2O12P2*2, charge -2, SMILES [*]OP(=O)([O-])OC[C@H]1O[C@@H](N2C=C(C)C(=O)NC2=O)[C@H](O)[C@@H]1OP(=O)([O-])O[*]
- S-adenosyl-L-methionine (MNXM1363767; chebi:59789), C15H23N6O5S, charge 1, SMILES C[S+](CC[C@H]([NH3+])C(=O)[O-])C[C@H]1O[C@@H](N2C=NC3=C2N=CN=C3N)[C@H](O)[C@@H]1O
- a uracil1939 in 23S rRNA (MNXM14413; metacycM:23S-rRNA-uracil-1939), C9H10N2O12P2*2, charge -2, SMILES [*]OP(=O)([O-])OC[C@H]1O[C@@H](N2C=CC(=O)NC2=O)[C@H](O)[C@@H]1OP(=O)([O-])O[*]
EC numbers: 2.1.1.190 (23S rRNA (uracil(1939)-C(5))-methyltransferase)

The same reaction in each source database:
- MetaCyc RXN-11601: S-adenosyl-L-methionine + a uracil1939 in 23S rRNA => a 5-methyluracil1939 in 23S rRNA + S-adenosyl-L-homocysteine + H+
